Illustration of the proposed effect of the APE1/Ref-1 redox inhibitor, E3330, in the inflammatory pain condition
Targeting APE1/Ref-1 to alleviate formalin-induced pain and spinal neuro-inflammation in rats: a promising therapeutic approach. Eman Elgendy, et al. Front Neurosci. 2025;19(NA). PMC12343525, F11

Illustration of the proposed effect of the APE1/Ref-1 redox inhibitor, E3330, in the inflammatory pain condition. Induction of formalin results in increasing the free radicals (ROS). Releasing the free radicals leads to oxidative stress that affects the antioxidant system, inflammasome and causes mitochondrial dysfunction. On the other hand, formalin-induced inflammatory pain is mediated by activation of the oxidative sensor of the cell (APE1/Ref-1) and exhibits a reductive activation of NF-kB and IL-6, leading to upregulate the release of the inflammatory markers, neurotrophic factors and altering the dopaminergic pathway inside the spinal cord (central sensitization). Injection of E3330 showed a promising effect against formalin-induced inflammatory pain by alleviating the oxidative markers and modulating the dopamine receptors inside the spinal cord

Automatic matches of the figure's words to Homo sapiens gene names (unchecked): DRD2, DRD5, DRD1, BDNF, NLRP3
Automatic matches of the figure's words to Mus musculus gene names (unchecked): Il1, Drd2, Drd5, Drd1, Bdnf, Nlrp3
